One subsystem of Haiman2020 - Full Kinase Regulatory Model of Erythrocyte Glycolysis (BioModels MODEL2012150001), a genome-scale metabolic model of an unnamed organism: 1 reaction.

reaction | equation | compartment | EC | gene rule | PMID
hex1_AG catalyzation | HEX1-glc__D-atp complex <-> ADP + D-Glucose 6-phosphate + H+ + HEX1 | cytosol | - | - | -

Subsystem: HEX1 catalyzation